RHEA:49600: octanedioate + ATP + CoA = octanedioyl-CoA + AMP + diphosphate

Left side:
- octanedioate [suberate(2−)]: CHEBI:76282; formula C8H12O4, charge -2; SMILES O=C([O-])CCCCCCC(=O)[O-]
- ATP [ATP(4−)]: CHEBI:30616; formula C10H12N5O13P3, charge -4; SMILES Nc1ncnc2c1ncn2[C@@H]1O[C@H](COP(=O)([O-])OP(=O)([O-])OP(=O)([O-])[O-])[C@@H](O)[C@H]1O
- CoA [coenzyme A(4−)]: CHEBI:57287; formula C21H32N7O16P3S, charge -4; SMILES CC(C)(COP(=O)([O-])OP(=O)([O-])OC[C@H]1O[C@@H](n2cnc3c(N)ncnc32)[C@H](O)[C@@H]1OP(=O)([O-])[O-])[C@@H](O)C(=O)NCCC(=O)NCCS
Right side:
- octanedioyl-CoA [octanedioyl-CoA(5−)]: CHEBI:76317; formula C29H43N7O19P3S, charge -5; SMILES CC(C)(COP(=O)([O-])OP(=O)([O-])OC[C@H]1O[C@@H](n2cnc3c(N)ncnc32)[C@H](O)[C@@H]1OP(=O)([O-])[O-])[C@@H](O)C(=O)NCCC(=O)NCCSC(=O)CCCCCCC(=O)[O-]
- AMP [adenosine 5'-monophosphate(2−)]: CHEBI:456215; formula C10H12N5O7P, charge -2; SMILES Nc1ncnc2c1ncn2[C@@H]1O[C@H](COP(=O)([O-])[O-])[C@@H](O)[C@H]1O
- diphosphate [diphosphate(3−)]: CHEBI:33019; formula HO7P2, charge -3; SMILES O=P([O-])([O-])OP(=O)([O-])O
Reaction SMILES (left to right): O=C([O-])CCCCCCC(=O)[O-].NC1=NC=NC2=C1N=CN2[C@@H]1O[C@H](COP(=O)([O-])OP(=O)([O-])OP(=O)([O-])[O-])[C@@H](O)[C@H]1O.CC(C)(COP(=O)([O-])OP(=O)([O-])OC[C@H]1O[C@@H](N2C=NC3=C2N=CN=C3N)[C@H](O)[C@@H]1OP(=O)([O-])[O-])[C@@H](O)C(=O)NCCC(=O)NCCS>>CC(C)(COP(=O)([O-])OP(=O)([O-])OC[C@H]1O[C@@H](N2C=NC3=C2N=CN=C3N)[C@H](O)[C@@H]1OP(=O)([O-])[O-])[C@@H](O)C(=O)NCCC(=O)NCCSC(=O)CCCCCCC(=O)[O-].NC1=NC=NC2=C1N=CN2[C@@H]1O[C@H](COP(=O)([O-])[O-])[C@@H](O)[C@H]1O.O=P([O-])([O-])OP(=O)([O-])O
Status: approved, chemically balanced.
Gene Ontology function: GO:0047851 dicarboxylate-CoA ligase activity
Specific form of: a dicarboxylate + ATP + CoA = omega-dicarboxyl-CoA + AMP + diphosphate (RHEA:14289)

Literature: PMID:4062873
